Organism: Escherichia coli K-12 MG1655
Location: Cell inner membrane; Multi-pass membrane protein
General function: Involved in transporter activity
Specific function: Part of the binding-protein-dependent transport system for oligopeptides; probably responsible for the translocation of the substrate across the membrane

## Metabolites
Adenosine triphosphate; ADP; Cysteinylglycine; D-Alanyl-D-alanine; D-Pantothenoyl-L-cysteine; gamma-Glutamyl-Se-methylselenocysteine; Glutathione; Homocarnosine; Hydrogen ion; L-Ala-D-Glu-meso-A2pm; L-alanine-D-glutamate-meso-2,6-diaminoheptanedioate; L-Alanine-D-glutamate-meso-2,6-diaminoheptanedioate-D-alanine; L-Cystathionine; N-Acetylmuramoyl-L-alanyl-D-glutamyl-meso-2,6-diaminopimelyl-D-alanyl-D-alanine-diphosphoundecaprenol; Pantetheine 4'-phosphate; Phosphate; S-(Hydroxymethyl)glutathione; S-Formylglutathione; S-Lactoylglutathione; Water

## Gene Ontology
Component: cell part; membrane
Function: transporter activity
Process: establishment of localization; transport

## References
PMID 9097039, PMID 9278503, PMID 15919996, PMID 16738553, PMID 2187863

Protein: Oligopeptide transport system permease protein oppB (oppB, b1244, UniProt P0AFH2)